belinostat (part 2 of 3)
Homo sapiens, Comparative Toxicogenomics Database, MeSH C487081

- [NOG protein co-treated with belinostat co-treated with dorsomorphin co-treated with 4-(5-benzo(1,3)dioxol-5-yl-4-pyridin-2-yl-1H-imidazol-2-yl)benzamide] results in increased expression of FAM43A mRNA (PMID 27188386)
- [NOG protein co-treated with belinostat co-treated with dorsomorphin co-treated with 4-(5-benzo(1,3)dioxol-5-yl-4-pyridin-2-yl-1H-imidazol-2-yl)benzamide] results in decreased expression of FBLN1 mRNA (PMID 27188386)
- [NOG protein co-treated with belinostat co-treated with dorsomorphin co-treated with 4-(5-benzo(1,3)dioxol-5-yl-4-pyridin-2-yl-1H-imidazol-2-yl)benzamide] results in decreased expression of FBLN7 mRNA (PMID 27188386)
- [NOG protein co-treated with belinostat co-treated with dorsomorphin co-treated with 4-(5-benzo(1,3)dioxol-5-yl-4-pyridin-2-yl-1H-imidazol-2-yl)benzamide] results in decreased expression of FBXO43 mRNA (PMID 27188386)
- [NOG protein co-treated with belinostat co-treated with dorsomorphin co-treated with 4-(5-benzo(1,3)dioxol-5-yl-4-pyridin-2-yl-1H-imidazol-2-yl)benzamide] results in increased expression of FGF4 mRNA (PMID 27188386)
- [NOG protein co-treated with belinostat co-treated with dorsomorphin co-treated with 4-(5-benzo(1,3)dioxol-5-yl-4-pyridin-2-yl-1H-imidazol-2-yl)benzamide] results in decreased expression of FGF9 mRNA (PMID 27188386)
- [NOG protein co-treated with belinostat co-treated with dorsomorphin co-treated with 4-(5-benzo(1,3)dioxol-5-yl-4-pyridin-2-yl-1H-imidazol-2-yl)benzamide] results in increased expression of FLT1 mRNA (PMID 27188386)
- [NOG protein co-treated with belinostat co-treated with dorsomorphin co-treated with 4-(5-benzo(1,3)dioxol-5-yl-4-pyridin-2-yl-1H-imidazol-2-yl)benzamide] results in increased expression of FOXD3 mRNA (PMID 27188386)
- [NOG protein co-treated with belinostat co-treated with dorsomorphin co-treated with 4-(5-benzo(1,3)dioxol-5-yl-4-pyridin-2-yl-1H-imidazol-2-yl)benzamide] results in increased expression of FOXH1 mRNA (PMID 27188386)
- [NOG protein co-treated with belinostat co-treated with dorsomorphin co-treated with 4-(5-benzo(1,3)dioxol-5-yl-4-pyridin-2-yl-1H-imidazol-2-yl)benzamide] results in increased expression of FOXO1 mRNA (PMID 27188386)
- [NOG protein co-treated with belinostat co-treated with dorsomorphin co-treated with 4-(5-benzo(1,3)dioxol-5-yl-4-pyridin-2-yl-1H-imidazol-2-yl)benzamide] results in decreased expression of FRRS1L mRNA (PMID 27188386)
- [NOG protein co-treated with belinostat co-treated with dorsomorphin co-treated with 4-(5-benzo(1,3)dioxol-5-yl-4-pyridin-2-yl-1H-imidazol-2-yl)benzamide] results in increased expression of FZD7 mRNA (PMID 27188386)
- [NOG protein co-treated with belinostat co-treated with dorsomorphin co-treated with 4-(5-benzo(1,3)dioxol-5-yl-4-pyridin-2-yl-1H-imidazol-2-yl)benzamide] results in increased expression of GABRB3 mRNA (PMID 27188386)
- [NOG protein co-treated with belinostat co-treated with dorsomorphin co-treated with 4-(5-benzo(1,3)dioxol-5-yl-4-pyridin-2-yl-1H-imidazol-2-yl)benzamide] results in increased expression of GAD1 mRNA (PMID 27188386)
- [NOG protein co-treated with belinostat co-treated with dorsomorphin co-treated with 4-(5-benzo(1,3)dioxol-5-yl-4-pyridin-2-yl-1H-imidazol-2-yl)benzamide] results in increased expression of GALNT3 mRNA (PMID 27188386)
- [NOG protein co-treated with belinostat co-treated with dorsomorphin co-treated with 4-(5-benzo(1,3)dioxol-5-yl-4-pyridin-2-yl-1H-imidazol-2-yl)benzamide] results in increased expression of GAP43 mRNA (PMID 27188386)
- [NOG protein co-treated with belinostat co-treated with dorsomorphin co-treated with 4-(5-benzo(1,3)dioxol-5-yl-4-pyridin-2-yl-1H-imidazol-2-yl)benzamide] results in increased expression of GATA3 mRNA (PMID 27188386)
- [NOG protein co-treated with belinostat co-treated with dorsomorphin co-treated with 4-(5-benzo(1,3)dioxol-5-yl-4-pyridin-2-yl-1H-imidazol-2-yl)benzamide] results in increased expression of GDAP1L1 mRNA (PMID 27188386)
- [NOG protein co-treated with belinostat co-treated with dorsomorphin co-treated with 4-(5-benzo(1,3)dioxol-5-yl-4-pyridin-2-yl-1H-imidazol-2-yl)benzamide] results in decreased expression of GFRA1 mRNA (PMID 27188386)
- [NOG protein co-treated with belinostat co-treated with dorsomorphin co-treated with 4-(5-benzo(1,3)dioxol-5-yl-4-pyridin-2-yl-1H-imidazol-2-yl)benzamide] results in increased expression of GLB1L3 mRNA (PMID 27188386)
- [NOG protein co-treated with belinostat co-treated with dorsomorphin co-treated with 4-(5-benzo(1,3)dioxol-5-yl-4-pyridin-2-yl-1H-imidazol-2-yl)benzamide] results in decreased expression of GPC6 mRNA (PMID 27188386)
- [NOG protein co-treated with belinostat co-treated with dorsomorphin co-treated with 4-(5-benzo(1,3)dioxol-5-yl-4-pyridin-2-yl-1H-imidazol-2-yl)benzamide] results in increased expression of GREM1 mRNA (PMID 27188386)
- [NOG protein co-treated with belinostat co-treated with dorsomorphin co-treated with 4-(5-benzo(1,3)dioxol-5-yl-4-pyridin-2-yl-1H-imidazol-2-yl)benzamide] results in increased expression of GRHL3 mRNA (PMID 27188386)
- [NOG protein co-treated with belinostat co-treated with dorsomorphin co-treated with 4-(5-benzo(1,3)dioxol-5-yl-4-pyridin-2-yl-1H-imidazol-2-yl)benzamide] results in decreased expression of GSEC mRNA (PMID 27188386)
- [NOG protein co-treated with belinostat co-treated with dorsomorphin co-treated with 4-(5-benzo(1,3)dioxol-5-yl-4-pyridin-2-yl-1H-imidazol-2-yl)benzamide] results in decreased expression of H2AC6 mRNA (PMID 27188386)
- [NOG protein co-treated with belinostat co-treated with dorsomorphin co-treated with 4-(5-benzo(1,3)dioxol-5-yl-4-pyridin-2-yl-1H-imidazol-2-yl)benzamide] results in decreased expression of H2BC12 mRNA (PMID 27188386)
- [NOG protein co-treated with belinostat co-treated with dorsomorphin co-treated with 4-(5-benzo(1,3)dioxol-5-yl-4-pyridin-2-yl-1H-imidazol-2-yl)benzamide] results in decreased expression of H2BC5 mRNA (PMID 27188386)
- [NOG protein co-treated with belinostat co-treated with dorsomorphin co-treated with 4-(5-benzo(1,3)dioxol-5-yl-4-pyridin-2-yl-1H-imidazol-2-yl)benzamide] results in increased expression of HAPLN1 mRNA (PMID 27188386)
- [NOG protein co-treated with belinostat co-treated with dorsomorphin co-treated with 4-(5-benzo(1,3)dioxol-5-yl-4-pyridin-2-yl-1H-imidazol-2-yl)benzamide] results in decreased expression of HEG1 mRNA (PMID 27188386)
- [NOG protein co-treated with belinostat co-treated with dorsomorphin co-treated with 4-(5-benzo(1,3)dioxol-5-yl-4-pyridin-2-yl-1H-imidazol-2-yl)benzamide] results in decreased expression of HES5 mRNA (PMID 27188386)
- [NOG protein co-treated with belinostat co-treated with dorsomorphin co-treated with 4-(5-benzo(1,3)dioxol-5-yl-4-pyridin-2-yl-1H-imidazol-2-yl)benzamide] results in decreased expression of HESX1 mRNA (PMID 27188386)
- [NOG protein co-treated with belinostat co-treated with dorsomorphin co-treated with 4-(5-benzo(1,3)dioxol-5-yl-4-pyridin-2-yl-1H-imidazol-2-yl)benzamide] results in increased expression of HEY2 mRNA (PMID 27188386)
- [NOG protein co-treated with belinostat co-treated with dorsomorphin co-treated with 4-(5-benzo(1,3)dioxol-5-yl-4-pyridin-2-yl-1H-imidazol-2-yl)benzamide] results in increased expression of HHEX mRNA (PMID 27188386)
- [NOG protein co-treated with belinostat co-treated with dorsomorphin co-treated with 4-(5-benzo(1,3)dioxol-5-yl-4-pyridin-2-yl-1H-imidazol-2-yl)benzamide] results in decreased expression of HLA-DMB mRNA (PMID 27188386)
- [NOG protein co-treated with belinostat co-treated with dorsomorphin co-treated with 4-(5-benzo(1,3)dioxol-5-yl-4-pyridin-2-yl-1H-imidazol-2-yl)benzamide] results in increased expression of HLA-DPB2 mRNA (PMID 27188386)
- [NOG protein co-treated with belinostat co-treated with dorsomorphin co-treated with 4-(5-benzo(1,3)dioxol-5-yl-4-pyridin-2-yl-1H-imidazol-2-yl)benzamide] results in increased expression of HMX2 mRNA (PMID 27188386)
- [NOG protein co-treated with belinostat co-treated with dorsomorphin co-treated with 4-(5-benzo(1,3)dioxol-5-yl-4-pyridin-2-yl-1H-imidazol-2-yl)benzamide] results in increased expression of HPDL mRNA (PMID 27188386)
- [NOG protein co-treated with belinostat co-treated with dorsomorphin co-treated with 4-(5-benzo(1,3)dioxol-5-yl-4-pyridin-2-yl-1H-imidazol-2-yl)benzamide] results in increased expression of ID4 mRNA (PMID 27188386)
- [NOG protein co-treated with belinostat co-treated with dorsomorphin co-treated with 4-(5-benzo(1,3)dioxol-5-yl-4-pyridin-2-yl-1H-imidazol-2-yl)benzamide] results in increased expression of IDH3A mRNA (PMID 27188386)
- [NOG protein co-treated with belinostat co-treated with dorsomorphin co-treated with 4-(5-benzo(1,3)dioxol-5-yl-4-pyridin-2-yl-1H-imidazol-2-yl)benzamide] results in increased expression of IDO1 mRNA (PMID 27188386)
- [NOG protein co-treated with belinostat co-treated with dorsomorphin co-treated with 4-(5-benzo(1,3)dioxol-5-yl-4-pyridin-2-yl-1H-imidazol-2-yl)benzamide] results in increased expression of IFI16 mRNA (PMID 27188386)
- [NOG protein co-treated with belinostat co-treated with dorsomorphin co-treated with 4-(5-benzo(1,3)dioxol-5-yl-4-pyridin-2-yl-1H-imidazol-2-yl)benzamide] results in increased expression of IFITM1 mRNA (PMID 27188386)
- belinostat inhibits the reaction [IL15 protein results in increased expression of IFNG protein] (PMID 29301935)
- [NOG protein co-treated with belinostat co-treated with dorsomorphin co-treated with 4-(5-benzo(1,3)dioxol-5-yl-4-pyridin-2-yl-1H-imidazol-2-yl)benzamide] results in decreased expression of IL17RD mRNA (PMID 27188386)
- [NOG protein co-treated with belinostat co-treated with dorsomorphin co-treated with 4-(5-benzo(1,3)dioxol-5-yl-4-pyridin-2-yl-1H-imidazol-2-yl)benzamide] results in increased expression of IL20RB mRNA (PMID 27188386)
- [NOG protein co-treated with belinostat co-treated with dorsomorphin co-treated with 4-(5-benzo(1,3)dioxol-5-yl-4-pyridin-2-yl-1H-imidazol-2-yl)benzamide] results in increased expression of INHBA mRNA (PMID 27188386)
- [NOG protein co-treated with belinostat co-treated with dorsomorphin co-treated with 4-(5-benzo(1,3)dioxol-5-yl-4-pyridin-2-yl-1H-imidazol-2-yl)benzamide] results in increased expression of IRX1 mRNA (PMID 27188386)
- [NOG protein co-treated with belinostat co-treated with dorsomorphin co-treated with 4-(5-benzo(1,3)dioxol-5-yl-4-pyridin-2-yl-1H-imidazol-2-yl)benzamide] results in increased expression of IRX2 mRNA (PMID 27188386)
- [NOG protein co-treated with belinostat co-treated with dorsomorphin co-treated with 4-(5-benzo(1,3)dioxol-5-yl-4-pyridin-2-yl-1H-imidazol-2-yl)benzamide] results in increased expression of ITIH5 mRNA (PMID 27188386)
- [NOG protein co-treated with belinostat co-treated with dorsomorphin co-treated with 4-(5-benzo(1,3)dioxol-5-yl-4-pyridin-2-yl-1H-imidazol-2-yl)benzamide] results in increased expression of JAZF1 mRNA (PMID 27188386)
- [NOG protein co-treated with belinostat co-treated with dorsomorphin co-treated with 4-(5-benzo(1,3)dioxol-5-yl-4-pyridin-2-yl-1H-imidazol-2-yl)benzamide] results in decreased expression of KCNJ13 mRNA (PMID 27188386)
- [NOG protein co-treated with belinostat co-treated with dorsomorphin co-treated with 4-(5-benzo(1,3)dioxol-5-yl-4-pyridin-2-yl-1H-imidazol-2-yl)benzamide] results in decreased expression of KCNJ3 mRNA (PMID 27188386)
- [NOG protein co-treated with belinostat co-treated with dorsomorphin co-treated with 4-(5-benzo(1,3)dioxol-5-yl-4-pyridin-2-yl-1H-imidazol-2-yl)benzamide] results in increased expression of KDR mRNA (PMID 27188386)
- [NOG protein co-treated with belinostat co-treated with dorsomorphin co-treated with 4-(5-benzo(1,3)dioxol-5-yl-4-pyridin-2-yl-1H-imidazol-2-yl)benzamide] results in increased expression of KIAA0040 mRNA (PMID 27188386)
- [NOG protein co-treated with belinostat co-treated with dorsomorphin co-treated with 4-(5-benzo(1,3)dioxol-5-yl-4-pyridin-2-yl-1H-imidazol-2-yl)benzamide] results in decreased expression of KIAA1549L mRNA (PMID 27188386)
- [NOG protein co-treated with belinostat co-treated with dorsomorphin co-treated with 4-(5-benzo(1,3)dioxol-5-yl-4-pyridin-2-yl-1H-imidazol-2-yl)benzamide] results in increased expression of KLF5 mRNA (PMID 27188386)
- [NOG protein co-treated with belinostat co-treated with dorsomorphin co-treated with 4-(5-benzo(1,3)dioxol-5-yl-4-pyridin-2-yl-1H-imidazol-2-yl)benzamide] results in increased expression of KLF9 mRNA (PMID 27188386)
- [NOG protein co-treated with belinostat co-treated with dorsomorphin co-treated with 4-(5-benzo(1,3)dioxol-5-yl-4-pyridin-2-yl-1H-imidazol-2-yl)benzamide] results in increased expression of KRT18 mRNA (PMID 27188386)
- [NOG protein co-treated with belinostat co-treated with dorsomorphin co-treated with 4-(5-benzo(1,3)dioxol-5-yl-4-pyridin-2-yl-1H-imidazol-2-yl)benzamide] results in increased expression of LACTB mRNA (PMID 27188386)
- [NOG protein co-treated with belinostat co-treated with dorsomorphin co-treated with 4-(5-benzo(1,3)dioxol-5-yl-4-pyridin-2-yl-1H-imidazol-2-yl)benzamide] results in increased expression of LAMA4 mRNA (PMID 27188386)
- [NOG protein co-treated with belinostat co-treated with dorsomorphin co-treated with 4-(5-benzo(1,3)dioxol-5-yl-4-pyridin-2-yl-1H-imidazol-2-yl)benzamide] results in decreased expression of LCTL mRNA (PMID 27188386)
- [NOG protein co-treated with belinostat co-treated with dorsomorphin co-treated with 4-(5-benzo(1,3)dioxol-5-yl-4-pyridin-2-yl-1H-imidazol-2-yl)benzamide] results in decreased expression of LHX2 mRNA (PMID 27188386)
- [NOG protein co-treated with belinostat co-treated with dorsomorphin co-treated with 4-(5-benzo(1,3)dioxol-5-yl-4-pyridin-2-yl-1H-imidazol-2-yl)benzamide] results in increased expression of LHX8 mRNA (PMID 27188386)
- [NOG protein co-treated with belinostat co-treated with dorsomorphin co-treated with 4-(5-benzo(1,3)dioxol-5-yl-4-pyridin-2-yl-1H-imidazol-2-yl)benzamide] results in increased expression of LIFR mRNA (PMID 27188386)
- [NOG protein co-treated with belinostat co-treated with dorsomorphin co-treated with 4-(5-benzo(1,3)dioxol-5-yl-4-pyridin-2-yl-1H-imidazol-2-yl)benzamide] results in decreased expression of LIMCH1 mRNA (PMID 27188386)
- [NOG protein co-treated with belinostat co-treated with dorsomorphin co-treated with 4-(5-benzo(1,3)dioxol-5-yl-4-pyridin-2-yl-1H-imidazol-2-yl)benzamide] results in increased expression of LINC00491 mRNA (PMID 27188386)
- [NOG protein co-treated with belinostat co-treated with dorsomorphin co-treated with 4-(5-benzo(1,3)dioxol-5-yl-4-pyridin-2-yl-1H-imidazol-2-yl)benzamide] results in increased expression of LINC00698 mRNA (PMID 27188386)
- [NOG protein co-treated with belinostat co-treated with dorsomorphin co-treated with 4-(5-benzo(1,3)dioxol-5-yl-4-pyridin-2-yl-1H-imidazol-2-yl)benzamide] results in increased expression of LINC01003 mRNA (PMID 27188386)
- [NOG protein co-treated with belinostat co-treated with dorsomorphin co-treated with 4-(5-benzo(1,3)dioxol-5-yl-4-pyridin-2-yl-1H-imidazol-2-yl)benzamide] results in decreased expression of LIPG mRNA (PMID 27188386)
- [NOG protein co-treated with belinostat co-treated with dorsomorphin co-treated with 4-(5-benzo(1,3)dioxol-5-yl-4-pyridin-2-yl-1H-imidazol-2-yl)benzamide] results in decreased expression of LMO2 mRNA (PMID 27188386)
- [NOG protein co-treated with belinostat co-treated with dorsomorphin co-treated with 4-(5-benzo(1,3)dioxol-5-yl-4-pyridin-2-yl-1H-imidazol-2-yl)benzamide] results in decreased expression of LMO3 mRNA (PMID 27188386)
- [NOG protein co-treated with belinostat co-treated with dorsomorphin co-treated with 4-(5-benzo(1,3)dioxol-5-yl-4-pyridin-2-yl-1H-imidazol-2-yl)benzamide] results in decreased expression of LRRC55 mRNA (PMID 27188386)
- [NOG protein co-treated with belinostat co-treated with dorsomorphin co-treated with 4-(5-benzo(1,3)dioxol-5-yl-4-pyridin-2-yl-1H-imidazol-2-yl)benzamide] results in increased expression of LRRN3 mRNA (PMID 27188386)
- [NOG protein co-treated with belinostat co-treated with dorsomorphin co-treated with 4-(5-benzo(1,3)dioxol-5-yl-4-pyridin-2-yl-1H-imidazol-2-yl)benzamide] results in increased expression of LRRTM1 mRNA (PMID 27188386)
- [NOG protein co-treated with belinostat co-treated with dorsomorphin co-treated with 4-(5-benzo(1,3)dioxol-5-yl-4-pyridin-2-yl-1H-imidazol-2-yl)benzamide] results in increased expression of LYZL6 mRNA (PMID 27188386)
- [NOG protein co-treated with belinostat co-treated with dorsomorphin co-treated with 4-(5-benzo(1,3)dioxol-5-yl-4-pyridin-2-yl-1H-imidazol-2-yl)benzamide] results in increased expression of MACC1 mRNA (PMID 27188386)
- [NOG protein co-treated with belinostat co-treated with dorsomorphin co-treated with 4-(5-benzo(1,3)dioxol-5-yl-4-pyridin-2-yl-1H-imidazol-2-yl)benzamide] results in decreased expression of MACROH2A1 mRNA (PMID 27188386)
- belinostat promotes the reaction [Decitabine results in increased expression of MAGEA1 protein] (PMID 19259094)
- [NOG protein co-treated with belinostat co-treated with dorsomorphin co-treated with 4-(5-benzo(1,3)dioxol-5-yl-4-pyridin-2-yl-1H-imidazol-2-yl)benzamide] results in increased expression of MAGI2 mRNA (PMID 27188386)
- [NOG protein co-treated with belinostat co-treated with dorsomorphin co-treated with 4-(5-benzo(1,3)dioxol-5-yl-4-pyridin-2-yl-1H-imidazol-2-yl)benzamide] results in decreased expression of MAP6 mRNA (PMID 27188386)
- [NOG protein co-treated with belinostat co-treated with dorsomorphin co-treated with 4-(5-benzo(1,3)dioxol-5-yl-4-pyridin-2-yl-1H-imidazol-2-yl)benzamide] results in decreased expression of MAP7D2 mRNA (PMID 27188386)
- [NOG protein co-treated with belinostat co-treated with dorsomorphin co-treated with 4-(5-benzo(1,3)dioxol-5-yl-4-pyridin-2-yl-1H-imidazol-2-yl)benzamide] results in increased expression of MBNL3 mRNA (PMID 27188386)
- [NOG protein co-treated with belinostat co-treated with dorsomorphin co-treated with 4-(5-benzo(1,3)dioxol-5-yl-4-pyridin-2-yl-1H-imidazol-2-yl)benzamide] results in increased expression of MCOLN3 mRNA (PMID 27188386)
- [NOG protein co-treated with belinostat co-treated with dorsomorphin co-treated with 4-(5-benzo(1,3)dioxol-5-yl-4-pyridin-2-yl-1H-imidazol-2-yl)benzamide] results in increased expression of MEOX1 mRNA (PMID 27188386)
- [NOG protein co-treated with belinostat co-treated with dorsomorphin co-treated with 4-(5-benzo(1,3)dioxol-5-yl-4-pyridin-2-yl-1H-imidazol-2-yl)benzamide] results in decreased expression of MFNG mRNA (PMID 27188386)
- [NOG protein co-treated with belinostat co-treated with dorsomorphin co-treated with 4-(5-benzo(1,3)dioxol-5-yl-4-pyridin-2-yl-1H-imidazol-2-yl)benzamide] results in decreased expression of MIAT mRNA (PMID 27188386)
- belinostat promotes the reaction [Decitabine results in increased expression of MLH1 protein] (PMID 19259094)
- [NOG protein co-treated with belinostat co-treated with dorsomorphin co-treated with 4-(5-benzo(1,3)dioxol-5-yl-4-pyridin-2-yl-1H-imidazol-2-yl)benzamide] results in decreased expression of MPPED2 mRNA (PMID 27188386)
- [NOG protein co-treated with belinostat co-treated with dorsomorphin co-treated with 4-(5-benzo(1,3)dioxol-5-yl-4-pyridin-2-yl-1H-imidazol-2-yl)benzamide] results in increased expression of MSX1 mRNA (PMID 27188386)
- [NOG protein co-treated with belinostat co-treated with dorsomorphin co-treated with 4-(5-benzo(1,3)dioxol-5-yl-4-pyridin-2-yl-1H-imidazol-2-yl)benzamide] results in increased expression of MSX2 mRNA (PMID 27188386)
- [NOG protein co-treated with belinostat co-treated with dorsomorphin co-treated with 4-(5-benzo(1,3)dioxol-5-yl-4-pyridin-2-yl-1H-imidazol-2-yl)benzamide] results in increased expression of MUC15 mRNA (PMID 27188386)
- [NOG protein co-treated with belinostat co-treated with dorsomorphin co-treated with 4-(5-benzo(1,3)dioxol-5-yl-4-pyridin-2-yl-1H-imidazol-2-yl)benzamide] results in increased expression of MYLIP mRNA (PMID 27188386)
- [NOG protein co-treated with belinostat co-treated with dorsomorphin co-treated with 4-(5-benzo(1,3)dioxol-5-yl-4-pyridin-2-yl-1H-imidazol-2-yl)benzamide] results in increased expression of NANOG mRNA (PMID 27188386)
- [NOG protein co-treated with belinostat co-treated with dorsomorphin co-treated with 4-(5-benzo(1,3)dioxol-5-yl-4-pyridin-2-yl-1H-imidazol-2-yl)benzamide] results in decreased expression of NCALD mRNA (PMID 27188386)
- [NOG protein co-treated with belinostat co-treated with dorsomorphin co-treated with 4-(5-benzo(1,3)dioxol-5-yl-4-pyridin-2-yl-1H-imidazol-2-yl)benzamide] results in decreased expression of NDP mRNA (PMID 27188386)
- [NOG protein co-treated with belinostat co-treated with dorsomorphin co-treated with 4-(5-benzo(1,3)dioxol-5-yl-4-pyridin-2-yl-1H-imidazol-2-yl)benzamide] results in increased expression of NEAT1 mRNA (PMID 27188386)
- [NOG protein co-treated with belinostat co-treated with dorsomorphin co-treated with 4-(5-benzo(1,3)dioxol-5-yl-4-pyridin-2-yl-1H-imidazol-2-yl)benzamide] results in decreased expression of NELL2 mRNA (PMID 27188386)
- [NOG protein co-treated with belinostat co-treated with dorsomorphin co-treated with 4-(5-benzo(1,3)dioxol-5-yl-4-pyridin-2-yl-1H-imidazol-2-yl)benzamide] results in decreased expression of NETO2 mRNA (PMID 27188386)
- [NOG protein co-treated with belinostat co-treated with dorsomorphin co-treated with 4-(5-benzo(1,3)dioxol-5-yl-4-pyridin-2-yl-1H-imidazol-2-yl)benzamide] results in decreased expression of NEXMIF mRNA (PMID 27188386)
- Bortezomib inhibits the reaction [belinostat results in increased expression of NFKB1 protein] (PMID 18223231)
- Bortezomib inhibits the reaction [belinostat results in increased expression of NFKBIA protein] (PMID 18223231)
- [NOG protein co-treated with belinostat co-treated with dorsomorphin co-treated with 4-(5-benzo(1,3)dioxol-5-yl-4-pyridin-2-yl-1H-imidazol-2-yl)benzamide] results in increased expression of NGEF mRNA (PMID 27188386)
- [NOG protein co-treated with belinostat co-treated with dorsomorphin co-treated with 4-(5-benzo(1,3)dioxol-5-yl-4-pyridin-2-yl-1H-imidazol-2-yl)benzamide] results in decreased expression of NIFK-AS1 mRNA (PMID 27188386)
- [NOG protein co-treated with belinostat co-treated with dorsomorphin co-treated with 4-(5-benzo(1,3)dioxol-5-yl-4-pyridin-2-yl-1H-imidazol-2-yl)benzamide] results in decreased expression of NLGN3 mRNA (PMID 27188386)
- [NOG protein co-treated with belinostat co-treated with dorsomorphin co-treated with 4-(5-benzo(1,3)dioxol-5-yl-4-pyridin-2-yl-1H-imidazol-2-yl)benzamide] results in increased expression of NME8 mRNA (PMID 27188386)
- [NOG protein co-treated with belinostat co-treated with dorsomorphin co-treated with 4-(5-benzo(1,3)dioxol-5-yl-4-pyridin-2-yl-1H-imidazol-2-yl)benzamide] results in increased expression of NMI mRNA (PMID 27188386)
- [NOG protein co-treated with belinostat co-treated with dorsomorphin co-treated with 4-(5-benzo(1,3)dioxol-5-yl-4-pyridin-2-yl-1H-imidazol-2-yl)benzamide] results in increased expression of NOCT mRNA (PMID 27188386)
- [NOG protein co-treated with belinostat co-treated with dorsomorphin co-treated with 4-(5-benzo(1,3)dioxol-5-yl-4-pyridin-2-yl-1H-imidazol-2-yl)benzamide] results in decreased expression of NOL4 mRNA (PMID 27188386)
- [NOG protein co-treated with belinostat co-treated with dorsomorphin co-treated with 4-(5-benzo(1,3)dioxol-5-yl-4-pyridin-2-yl-1H-imidazol-2-yl)benzamide] results in decreased expression of NRXN2 mRNA (PMID 27188386)
- [NOG protein co-treated with belinostat co-treated with dorsomorphin co-treated with 4-(5-benzo(1,3)dioxol-5-yl-4-pyridin-2-yl-1H-imidazol-2-yl)benzamide] results in decreased expression of NUCB2 mRNA (PMID 27188386)
- [NOG protein co-treated with belinostat co-treated with dorsomorphin co-treated with 4-(5-benzo(1,3)dioxol-5-yl-4-pyridin-2-yl-1H-imidazol-2-yl)benzamide] results in decreased expression of OPLAH mRNA (PMID 27188386)
- [NOG protein co-treated with belinostat co-treated with dorsomorphin co-treated with 4-(5-benzo(1,3)dioxol-5-yl-4-pyridin-2-yl-1H-imidazol-2-yl)benzamide] results in decreased expression of PDE10A mRNA (PMID 27188386)
- [NOG protein co-treated with belinostat co-treated with dorsomorphin co-treated with 4-(5-benzo(1,3)dioxol-5-yl-4-pyridin-2-yl-1H-imidazol-2-yl)benzamide] results in decreased expression of PIEZO1 mRNA (PMID 27188386)
- [NOG protein co-treated with belinostat co-treated with dorsomorphin co-treated with 4-(5-benzo(1,3)dioxol-5-yl-4-pyridin-2-yl-1H-imidazol-2-yl)benzamide] results in decreased expression of PLD5 mRNA (PMID 27188386)
- [NOG protein co-treated with belinostat co-treated with dorsomorphin co-treated with 4-(5-benzo(1,3)dioxol-5-yl-4-pyridin-2-yl-1H-imidazol-2-yl)benzamide] results in decreased expression of PLXNC1 mRNA (PMID 27188386)
- [NOG protein co-treated with belinostat co-treated with dorsomorphin co-treated with 4-(5-benzo(1,3)dioxol-5-yl-4-pyridin-2-yl-1H-imidazol-2-yl)benzamide] results in decreased expression of PNMA2 mRNA (PMID 27188386)
- [NOG protein co-treated with belinostat co-treated with dorsomorphin co-treated with 4-(5-benzo(1,3)dioxol-5-yl-4-pyridin-2-yl-1H-imidazol-2-yl)benzamide] results in decreased expression of PRSS23 mRNA (PMID 27188386)
- [NOG protein co-treated with belinostat co-treated with dorsomorphin co-treated with 4-(5-benzo(1,3)dioxol-5-yl-4-pyridin-2-yl-1H-imidazol-2-yl)benzamide] results in decreased expression of RAB33A mRNA (PMID 27188386)
- [NOG protein co-treated with belinostat co-treated with dorsomorphin co-treated with 4-(5-benzo(1,3)dioxol-5-yl-4-pyridin-2-yl-1H-imidazol-2-yl)benzamide] results in decreased expression of RAB3IP mRNA (PMID 27188386)
- [NOG protein co-treated with belinostat co-treated with dorsomorphin co-treated with 4-(5-benzo(1,3)dioxol-5-yl-4-pyridin-2-yl-1H-imidazol-2-yl)benzamide] results in decreased expression of RAX mRNA (PMID 27188386)
- [NOG protein co-treated with belinostat co-treated with dorsomorphin co-treated with 4-(5-benzo(1,3)dioxol-5-yl-4-pyridin-2-yl-1H-imidazol-2-yl)benzamide] results in decreased expression of RBFOX3 mRNA (PMID 27188386)
- [NOG protein co-treated with belinostat co-treated with dorsomorphin co-treated with 4-(5-benzo(1,3)dioxol-5-yl-4-pyridin-2-yl-1H-imidazol-2-yl)benzamide] results in decreased expression of ROBO2 mRNA (PMID 27188386)
- [NOG protein co-treated with belinostat co-treated with dorsomorphin co-treated with 4-(5-benzo(1,3)dioxol-5-yl-4-pyridin-2-yl-1H-imidazol-2-yl)benzamide] results in decreased expression of RPH3AL mRNA (PMID 27188386)
- [NOG protein co-treated with belinostat co-treated with dorsomorphin co-treated with 4-(5-benzo(1,3)dioxol-5-yl-4-pyridin-2-yl-1H-imidazol-2-yl)benzamide] results in decreased expression of RSL1D1 mRNA (PMID 27188386)
- [NOG protein co-treated with belinostat co-treated with dorsomorphin co-treated with 4-(5-benzo(1,3)dioxol-5-yl-4-pyridin-2-yl-1H-imidazol-2-yl)benzamide] results in decreased expression of RTN1 mRNA (PMID 27188386)
- [NOG protein co-treated with belinostat co-treated with dorsomorphin co-treated with 4-(5-benzo(1,3)dioxol-5-yl-4-pyridin-2-yl-1H-imidazol-2-yl)benzamide] results in decreased expression of S1PR3 mRNA (PMID 27188386)
- [NOG protein co-treated with belinostat co-treated with dorsomorphin co-treated with 4-(5-benzo(1,3)dioxol-5-yl-4-pyridin-2-yl-1H-imidazol-2-yl)benzamide] results in decreased expression of SDSL mRNA (PMID 27188386)
- [NOG protein co-treated with belinostat co-treated with dorsomorphin co-treated with 4-(5-benzo(1,3)dioxol-5-yl-4-pyridin-2-yl-1H-imidazol-2-yl)benzamide] results in decreased expression of SHC3 mRNA (PMID 27188386)
- [NOG protein co-treated with belinostat co-treated with dorsomorphin co-treated with 4-(5-benzo(1,3)dioxol-5-yl-4-pyridin-2-yl-1H-imidazol-2-yl)benzamide] results in decreased expression of SHISAL1 mRNA (PMID 27188386)
- [NOG protein co-treated with belinostat co-treated with dorsomorphin co-treated with 4-(5-benzo(1,3)dioxol-5-yl-4-pyridin-2-yl-1H-imidazol-2-yl)benzamide] results in decreased expression of SIX3 mRNA (PMID 27188386)
- [NOG protein co-treated with belinostat co-treated with dorsomorphin co-treated with 4-(5-benzo(1,3)dioxol-5-yl-4-pyridin-2-yl-1H-imidazol-2-yl)benzamide] results in decreased expression of SLC16A14 mRNA (PMID 27188386)
